The Halogen Bond-mediated Chloride Ion Synthetic Carrier (HBCIC) Family (TC 2.B.62)

Transporter Classification Database family. Class 2: Electrochemical Potential-driven Transporters; subclass 2.B: Nonribosomally synthesized porters.

The Halogen Bond-mediated Chloride Ion Synthetic Carrier (HBCIC) Family Besides hydrogen bonds and ion pairs, halogen bonds have been explored to promote an association between a synthetic molecule and an anion and its subsequent transport. This interaction is due to an anisotropic charge distribution on the halogen, and therefore, modeling halogen bonds can be achieved using classical force field methods that typically rely on point-charge models. A computational protocol capable of dealing with halogen bonds involving chloride anion transporters has been presented (Costa 2021). Indeed, halogen-bond mediated transport can be achieved with small perfluoroiodoalkanes and iodobenzene derivatives as well as 1,2,3-triazole derivatives Costa 2021. In fact, halogen-bond-mediated transport occurs with derivatives of these compounds.